Inorganic Ion Transport and Metabolism in Synechococcus elongatus PCC 7942
Subsystem of iJB785, a genome-scale metabolic model of Synechococcus elongatus PCC 7942. It holds 3 reactions and 2 genes.

1. Polyphosphate kinase (PPK)
   ATP + Phosphate <=> ADP + Diphosphate  (cytosol)
   Genes: SYNPCC7942_RS08000

2. Polyphosphate kinase (PPK2)
   ATP + Diphosphate <=> ADP + Inorganic triphosphate  (cytosol)
   Genes: SYNPCC7942_RS08000

3. Inorganic diphosphatase (PPA), EC 3.6.1.1
   H2O + Diphosphate => H+ + 2 Phosphate  (cytosol)
   Genes: SYNPCC7942_RS07080

Genes: SYNPCC7942_RS08000, SYNPCC7942_RS07080